Pathway: chorismate biosynthesis
Organism: Oceanobacillus iheyensis (strain DSM 14371 / CIP 107618 / JCM 11309 / KCTC 3954 / HTE831)

Class: Metabolic intermediate biosynthesis

Sub-pathway: chorismate from D-erythrose 4-phosphate and phosphoenolpyruvate
Step 2 of 7: 3-dehydroquinate synthase, gene aroB (OB1784), UniProt Q8EQB7, EC 4.2.3.4
  7-phospho-2-dehydro-3-deoxy-D-arabino-heptonate = 3-dehydroquinate + phosphate [RHEA:21968]
  Cofactors: NAD(+), Co(2+), Zn(2+)
  Location: Cytoplasm
  Evidence for the pathway: by sequence model
Step 4 of 7: Shikimate dehydrogenase (NADP(+)), gene aroE (OB1987), UniProt Q8EPU9, EC 1.1.1.25
  shikimate + NADP(+) = 3-dehydroshikimate + NADPH + H(+) [RHEA:17737]
  Evidence for the pathway: by sequence model
Step 5 of 7: Shikimate kinase, gene aroK (OB2455), UniProt Q8ENM6, EC 2.7.1.71
  shikimate + ATP = 3-phosphoshikimate + ADP + H(+) [RHEA:13121]
  Cofactors: Mg(2+)
  Location: Cytoplasm
  Evidence for the pathway: by sequence model
Step 6 of 7: 3-phosphoshikimate 1-carboxyvinyltransferase, gene aroA (OB1780), UniProt Q8EQC1, EC 2.5.1.19
  3-phosphoshikimate + phosphoenolpyruvate => 5-O-(1-carboxyvinyl)-3-phosphoshikimate + phosphate [RHEA:21256]
  Location: Cytoplasm
  Function: Catalyzes the transfer of the enolpyruvyl moiety of phosphoenolpyruvate (PEP) to the 5-hydroxyl of shikimate-3-phosphate (S3P) to produce enolpyruvyl shikimate-3-phosphate and inorganic phosphate.
  Evidence for the pathway: by sequence model
Step 7 of 7: Chorismate synthase, gene aroC (OB1785), UniProt Q8EQB6, EC 4.2.3.5
  5-O-(1-carboxyvinyl)-3-phosphoshikimate = chorismate + phosphate [RHEA:21020]
  Cofactors: FMNH2
  Evidence for the pathway: by sequence model
